Causal activity model. Organism: Saccharomyces cerevisiae S288C.

1. activity of SAP185 [mutant phenotype: PMID 15947196]
   is causally upstream of or within positive regulation of potassium ion export across plasma membrane [mutant phenotype: PMID 15947196]
2. activity of SAP155 [no data found: GO_REF:0000015]
   part of: negative regulation of potassium ion export across plasma membrane [PMID 15947196]
3. activity of SAP155 [no data found: GO_REF:0000015]
Other statements:
- SAP155 (part of U2-type spliceosomal complex) [sequence alignment: PMID 9585501]
- SAP185
- molecular_function
- positive regulation of potassium ion export across plasma membrane

Gene products: SAP155, SAP185

Model: SAP155 SAP185 in K+ efflux